ZNF750: pathway-derived functional interactions
Reactome functional interaction network. Organism: Homo sapiens.

- ZNF750 is acted on by [expression control] BATF, BCL11A, CTCF, EP300, GABPA, PAX5, POU2F2, SPI1, TCF12, ZEB1.